Nebramycin factor 4 (cpd17985) in ModelSEED biochemistry

formula C19H43N6O11, charge 5; SMILES NC(=O)OC[C@H]1O[C@H](O[C@@H]2[C@@H](O)[C@H](O[C@H]3O[C@H](C[NH3+])[C@@H](O)[C@H](O)[C@H]3[NH3+])[C@@H]([NH3+])C[C@H]2[NH3+])[C@H](O)[C@@H]([NH3+])[C@@H]1O; InChIKey XCSTZNJIQFIVPE-FQSMHNGLSA-S

Synonyms: 6''-O-carbamoylkanamycin B; nebramycin factor IV

KEGG C18000; MetaCyc CPD-14159

Formed in:
- H2O [inside] + ATP [inside] + Nebramycin factor 4 [inside] => ADP [inside] + Phosphate [inside] + H+ [inside] + Nebramycin factor 4 [outside] (rxn18802, EC 3.6.3.44)
- Carbamoylphosphate + Bekanamycin => Phosphate + Nebramycin factor 4 (rxn23436, EC 2.1.3.-)
- H2O + ATP + Carbamoylphosphate + Bekanamycin => Phosphate + PPi + AMP + H+ + Nebramycin factor 4 (rxn42643)
- Bekanamycin + O-Carbamoyladenylate => AMP + H+ + Nebramycin factor 4 (rxn44458)